RHEA:57732: all-trans-7,8-dihydroretinol + A = all-trans-retinol + AH2

Left side:
- all-trans-7,8-dihydroretinol: CHEBI:132173; formula C20H32O, charge 0; SMILES CC1=C(CC/C(C)=C/C=C/C(C)=C/CO)C(C)(C)CCC1
- A [hydrogen acceptor]: CHEBI:13193; formula R, charge 0; SMILES *
Right side:
- all-trans-retinol: CHEBI:17336; formula C20H30O, charge 0; SMILES CC1=C(/C=C/C(C)=C/C=C/C(C)=C/CO)C(C)(C)CCC1
- AH2 [hydrogen donor]: CHEBI:17499; formula H2R, charge 0; SMILES [H]*[H]
Reaction SMILES (left to right): CC1=C(CC/C(C)=C/C=C/C(C)=C/CO)C(C)(C)CCC1.*>>CC1=C(/C=C/C(C)=C/C=C/C(C)=C/CO)C(C)(C)CCC1.[H]*[H]
Status: approved, chemically balanced.

Literature: PMID:17253779
